MNXR103084: Phosphatidic acid phosphatase (C18:1,C18:2)

Reaction: Diacylglycerol (homo sapiens, C18:1, C18:2) (MNXM145897) + phosphate (MNXM9) = Phosphatidic acid (homo sapiens, C18:1, C18:2) (MNXM146432) + H2O (WATER)
Not balanced or not checked.
Compounds:
- Diacylglycerol (homo sapiens, C18:1, C18:2) (MNXM145897; biggM:dag_hs_18_1_18_2)
- phosphate (MNXM9; chebi:43474), HO4P, charge -2, SMILES [H]OP(=O)([O-])[O-]
- Phosphatidic acid (homo sapiens, C18:1, C18:2) (MNXM146432; biggM:pa_hs_18_1_18_2)
- H2O (WATER; mnx:WATER), H2O, charge 0, SMILES [H]O[H]

The same reaction in each source database:
- BiGG PPAP_18_1_18_2 (Phosphatidic acid phosphatase (C18:1,C18:2)): Phosphate + Diacylglycerol (homo sapiens, C18:1, C18:2) = H2O H2O + Phosphatidic acid (homo sapiens, C18:1, C18:2)
